A lipid-related gene of Saccharomyces cerevisiae S288c (LIPID MAPS Proteome Database).

Function: Transcription activator required for the expression of genes involved in the catabolism of aromatic amino acids such as the aromatic aminotransferase II ARO9 and the phenylpyruvate decarboxylase ARO10.
Similarity: Contains 1 Zn(2)-C6 fungal-type DNA-binding domain. {ECO:0000255 PROSITE-ProRule:PRU00227}.
Subcellular Location: Nucleus {ECO:0000255 PROSITE- ProRule:PRU00227, ECO:0000269 PubMed:14562095}.
GO function: DNA binding (IEA); sequence-specific DNA binding RNA polymerase II transcription factor activity (IDA); zinc ion binding (IEA)
GO process: aromatic amino acid family catabolic process (IMP); branched-chain amino acid catabolic process (IEA); L-phenylalanine catabolic process (IEA); positive regulation of transcription from RNA polymerase II promoter (IMP); transcription from RNA polymerase II promoter (IDA); tryptophan catabolic process (IEA); tyrosine catabolic process (IEA)
GO component: nucleus (IDA)
Domains: Zn(2)-C6 fungal-type DNA-binding domain

Together, these records describe ARO80, Aro80p (Saccharomyces cerevisiae S288c).